Pathway: CTP biosynthesis via de novo pathway
Organism: Leptothrix cholodnii (strain ATCC 51168 / LMG 8142 / SP-6) (Leptothrix discophora (strain SP-6))

Class: Pyrimidine metabolism

Sub-pathway: CTP from UDP
Step 2 of 2: CTP synthase, gene pyrG (Lcho_1176), UniProt B1Y4K6, EC 6.3.4.2
  UTP + L-glutamine + ATP + H2O = CTP + L-glutamate + ADP + phosphate + 2 H(+) [RHEA:26426]
  L-glutamine + H2O = L-glutamate + NH4(+) [RHEA:15889]
  UTP + NH4(+) + ATP = CTP + ADP + phosphate + 2 H(+) [RHEA:16597]
  Regulation: Allosterically activated by GTP, when glutamine is the substrate; GTP has no effect on the reaction when ammonia is the substrate. The allosteric effector GTP functions by stabilizing the protein conformation that binds the tetrahedral intermediate(s) formed during glutamine hydrolysis. Inhibited by the product CTP, via allosteric rather than competitive inhibition.
  Function: Catalyzes the ATP-dependent amination of UTP to CTP with either L-glutamine or ammonia as the source of nitrogen. Regulates intracellular CTP levels through interactions with the four ribonucleotide triphosphates.
  Evidence for the pathway: by sequence model
